Automatic matches of the figure's words to Homo sapiens gene names (unchecked): KIF7, GLI2, SUFU, SMO, GLI3, SPOP, GLI1, GSK3B

Paper: PMC5920380
Pathway figure: Molecular mechanisms of suppressor of fused in regulating the hedgehog signalling pathway
